A biochemical reaction

[Equation]
Amylose <=> Starch

[Compounds]
Starch (C00369, (C12H20O10)n)
Amylose (C00718, (C6H10O5)n)

[Pathways]
Starch and sucrose metabolism (map00500)
Metabolic pathways (map01100)
Biosynthesis of secondary metabolites (map01110)

[Modules]
Trehalose biosynthesis, D-glucose-1P => trehalose (M00565)
Glycogen biosynthesis, glucose-1P => glycogen/starch (M00854)

This reaction is 1,4-alpha-D-glucan:1,4-alpha-D-glucan 6-alpha-D-(1,4-alpha-D-glucano)-transferase.
KEGG reaction R02110

[Enzymes]
1,4-alpha-glucan branching enzyme (EC 2.4.1.18)

[Orthologs]
1,4-alpha-glucan branching enzyme (GBE1, glgB, K00700): human GBE1; budding yeast GLC3; Arabidopsis SBE2.1, EMB2729, SBE2.2; E. coli glgB
1,4-alpha-glucan branching enzyme (K16149)

[Comment]
Same as: R06186
